# Lys[Z(NO2)]-Lys[Z(NO2)]
Type: synthetic organic

Targets:
1. Peptide transporter 1 [SLC15A1] (inhibitor, inhibition; pKi 4.9; human; PMID 16868651)
2. Peptide transporter 2 [SLC15A2] (inhibitor, inhibition, non-selective; pKi 8.0; human; PMID 16868651, 11751927)